Streptozocin (part 9 of 25)
Rattus norvegicus, Comparative Toxicogenomics Database, MeSH D013311

- Trientine inhibits the reaction [Streptozocin results in increased expression of NNT protein] (PMID 19634143)
- 1-hexacosanol inhibits the reaction [Streptozocin results in decreased expression of NOS1 mRNA] (PMID 18528636)
- 1-hexacosanol inhibits the reaction [Streptozocin results in decreased expression of NOS1 protein] (PMID 18528636)
- Resveratrol inhibits the reaction [Streptozocin results in decreased expression of NOS1 protein] (PMID 26006044)
- [Sildenafil Citrate co-treated with Resveratrol] inhibits the reaction [Streptozocin results in decreased expression of NOS1 protein] (PMID 26006044)
- 1-hexacosanol inhibits the reaction [Streptozocin results in increased expression of NOS2 mRNA] (PMID 18528636)
- 1-hexacosanol inhibits the reaction [Streptozocin results in increased expression of NOS2 protein] (PMID 18528636)
- [Ascorbic Acid co-treated with Vitamin E co-treated with beta Carotene co-treated with Copper] inhibits the reaction [Streptozocin results in increased expression of NOS2 mRNA] (PMID 18779489)
- bisacurone inhibits the reaction [[Dietary Sugars co-treated with Dietary Fats co-treated with Streptozocin] results in increased expression of NOS2 mRNA] (PMID 36510688)
- candesartan inhibits the reaction [Streptozocin results in increased expression of NOS2 protein] (PMID 16139267)
- cobaltiprotoporphyrin inhibits the reaction [Streptozocin results in increased expression of NOS2 protein] (PMID 15821039, 22675305)
- Curcumin inhibits the reaction [Streptozocin results in increased expression of NOS2 protein] (PMID 25541178)
- [Dietary Sugars co-treated with Dietary Fats co-treated with Streptozocin] results in increased expression of NOS2 mRNA (PMID 36510688)
- diphenyldiselenide inhibits the reaction [Streptozocin results in increased activity of NOS2 protein] (PMID 33639173)
- Glyburide inhibits the reaction [[Dietary Sugars co-treated with Dietary Fats co-treated with Streptozocin] results in increased expression of NOS2 mRNA] (PMID 36510688)
- Kangen-karyu inhibits the reaction [Streptozocin results in increased expression of NOS2 protein] (PMID 19397970)
- Metformin inhibits the reaction [Streptozocin results in increased activity of NOS2 protein] (PMID 33639173)
- Metoprolol inhibits the reaction [Streptozocin results in increased expression of NOS2 protein] (PMID 18703049)
- Plant Extracts inhibits the reaction [Streptozocin results in increased expression of NOS2 mRNA] (PMID 25635252)
- Quercetin inhibits the reaction [Streptozocin results in increased expression of NOS2 protein] (PMID 16177186, 26690102)
- tin mesoporphyrin inhibits the reaction [cobaltiprotoporphyrin inhibits the reaction [Streptozocin results in increased expression of NOS2 protein]] (PMID 15821039)
- Triterpenes inhibits the reaction [Streptozocin results in increased activity of NOS2 protein] (PMID 19000375)
- Triterpenes inhibits the reaction [Streptozocin results in increased expression of NOS2 mRNA] (PMID 19000375)
- 1,3-dimethoxy-5-methyl-2-(3-methyl-6-(1-methylethenyl)-2-cyclohexen-1-yl)benzene inhibits the reaction [4-(3-3,4-p-menthadien-(1,8)-yl)olivetol inhibits the reaction [Streptozocin results in decreased phosphorylation of NOS3 protein]] (PMID 29274332)
- 1-hexacosanol inhibits the reaction [Streptozocin results in decreased expression of NOS3 protein] (PMID 18528636)
- 4-(3-3,4-p-menthadien-(1,8)-yl)olivetol inhibits the reaction [Streptozocin results in decreased phosphorylation of NOS3 protein] (PMID 29274332)
- Acetylcysteine inhibits the reaction [Streptozocin results in decreased phosphorylation of NOS3 protein] (PMID 21912612)
- Allopurinol inhibits the reaction [Streptozocin results in decreased phosphorylation of NOS3 protein] (PMID 21912612)
- Allopurinol promotes the reaction [Acetylcysteine inhibits the reaction [Streptozocin results in decreased phosphorylation of NOS3 protein]] (PMID 21912612)
- Atorvastatin inhibits the reaction [Streptozocin results in decreased expression of NOS3 protein] (PMID 17589825)
- candesartan inhibits the reaction [Streptozocin results in increased expression of NOS3 mRNA] (PMID 16139267)
- candesartan inhibits the reaction [Streptozocin results in increased expression of NOS3 protein] (PMID 16139267)
- Cholesterol, Dietary inhibits the reaction [Streptozocin results in increased expression of NOS3 protein] (PMID 14871415)
- cloricromen inhibits the reaction [Streptozocin results in increased expression of NOS3 protein] (PMID 19279317)
- cobaltiprotoporphyrin inhibits the reaction [Streptozocin results in decreased phosphorylation of NOS3 protein] (PMID 22675305)
- esculetin inhibits the reaction [[Streptozocin co-treated with Dietary Fats] results in decreased expression of NOS3 mRNA] (PMID 28946194)
- Resveratrol inhibits the reaction [Streptozocin results in decreased expression of NOS3 mRNA] (PMID 26071184)
- Resveratrol inhibits the reaction [Streptozocin results in decreased expression of NOS3 protein] (PMID 26006044, 26071184)
- Resveratrol inhibits the reaction [Streptozocin results in decreased phosphorylation of NOS3 protein] (PMID 18266981)
- Resveratrol inhibits the reaction [Streptozocin results in increased expression of NOS3 mRNA] (PMID 22191573)
- [Sildenafil Citrate co-treated with Resveratrol] inhibits the reaction [Streptozocin results in decreased expression of NOS3 protein] (PMID 26006044)
- [Streptozocin co-treated with Dietary Fats] results in decreased expression of NOS3 mRNA (PMID 28946194)
- Streptozocin results in decreased activity of and results in decreased phosphorylation of NOS3 protein (PMID 11696579)
- Bezafibrate inhibits the reaction [Streptozocin results in increased expression of NOX4 mRNA] (PMID 16979161)
- Metformin inhibits the reaction [[Streptozocin co-treated with Dietary Fats] results in increased expression of NOX4 protein] (PMID 35085591)
- Pioglitazone inhibits the reaction [Streptozocin results in increased expression of NOX4 mRNA] (PMID 16979161)
- [Resveratrol co-treated with Streptozocin] results in decreased expression of NOX4 mRNA (PMID 25905778)
- [Streptozocin co-treated with Dietary Fats] results in increased expression of NOX4 protein (PMID 35085591)
- dapagliflozin inhibits the reaction [[Streptozocin co-treated with Fructose] results in decreased expression of NPHS1 mRNA] (PMID 30551545)
- Drugs, Chinese Herbal inhibits the reaction [Streptozocin results in decreased expression of NPHS1 mRNA] (PMID 20547220)
- Drugs, Chinese Herbal inhibits the reaction [Streptozocin results in decreased expression of NPHS1 protein] (PMID 20547220)
- Metformin inhibits the reaction [[Streptozocin co-treated with Fructose] results in decreased expression of NPHS1 mRNA] (PMID 30551545)
- Mycophenolic Acid inhibits the reaction [Streptozocin results in decreased expression of NPHS1 mRNA] (PMID 17624267)
- Mycophenolic Acid inhibits the reaction [Streptozocin results in decreased expression of NPHS1 protein] (PMID 17624267)
- procyanidin B2 inhibits the reaction [Streptozocin results in increased expression of NPHS1 mRNA] (PMID 25199697)
- procyanidin B2 inhibits the reaction [Streptozocin results in increased expression of NPHS1 protein] (PMID 25199697)
- stannous mesoporphyrin inhibits the reaction [4-(4-(3-adamantan-1-ylureido)cyclohexyloxy)benzoic acid inhibits the reaction [Streptozocin results in increased secretion of NPHS1 protein]] (PMID 23611540)
- [Streptozocin co-treated with Fructose] results in decreased expression of NPHS1 mRNA (PMID 30551545)
- Valsartan inhibits the reaction [Streptozocin results in decreased expression of NPHS1 mRNA] (PMID 17624267)
- Valsartan inhibits the reaction [Streptozocin results in decreased expression of NPHS1 protein] (PMID 17624267)
- Drugs, Chinese Herbal inhibits the reaction [Streptozocin results in decreased expression of NPHS2 mRNA] (PMID 20547220)
- Drugs, Chinese Herbal inhibits the reaction [Streptozocin results in decreased expression of NPHS2 protein] (PMID 20547220)
- procyanidin B2 inhibits the reaction [Streptozocin results in increased expression of NPHS2 mRNA] (PMID 25199697)
- procyanidin B2 inhibits the reaction [Streptozocin results in increased expression of NPHS2 protein] (PMID 25199697)
- Drugs, Chinese Herbal inhibits the reaction [Streptozocin results in increased expression of NPPA protein] (PMID 16409969)
- Chlorogenic Acid inhibits the reaction [[Streptozocin co-treated with Dietary Fats co-treated with Fructose] results in increased expression of NPPB protein] (PMID 34801538)
- [Streptozocin co-treated with Dietary Fats co-treated with Fructose] results in increased expression of NPPB protein (PMID 34801538)
- diphenyldiselenide inhibits the reaction [Streptozocin results in decreased expression of NQO1 mRNA] (PMID 33639173)
- diphenyldiselenide inhibits the reaction [Streptozocin results in decreased expression of NQO1 protein] (PMID 33639173)
- Metformin inhibits the reaction [Streptozocin results in decreased expression of NQO1 mRNA] (PMID 21457706, 33639173)
- Metformin inhibits the reaction [Streptozocin results in decreased expression of NQO1 protein] (PMID 33639173)
- rhapontin inhibits the reaction [Streptozocin results in decreased expression of NQO1 mRNA] (PMID 32662907)
- [Resveratrol co-treated with Streptozocin] results in increased expression of NR0B2 mRNA (PMID 25905778)
- [homocastasterone analog co-treated with Streptozocin] results in increased expression of NR1H2 mRNA (PMID 28822685)
- homocastasterone analog inhibits the reaction [Streptozocin results in decreased expression of NR1H2 protein] (PMID 28822685)
- Allopurinol inhibits the reaction [Streptozocin results in increased expression of NR1H3 mRNA] (PMID 23647015)
- Allopurinol inhibits the reaction [Streptozocin results in increased expression of NR1H3 protein] (PMID 23647015)
- [homocastasterone analog co-treated with Streptozocin] results in increased expression of NR1H3 mRNA (PMID 28822685)
- [homocastasterone analog co-treated with Streptozocin] results in increased expression of NR1H3 protein (PMID 28822685)
- nuciferine inhibits the reaction [Streptozocin results in increased expression of NR1H3 mRNA] (PMID 33817209)
- Quercetin inhibits the reaction [Streptozocin results in increased expression of NR1H3 mRNA] (PMID 23647015)
- Quercetin inhibits the reaction [Streptozocin results in increased expression of NR1H3 protein] (PMID 23647015)
- carvacrol affects the reaction [Streptozocin results in decreased expression of NR5A1 mRNA] (PMID 32153207)
- carvacrol affects the reaction [Streptozocin results in decreased expression of NR5A1 protein] (PMID 32153207)
- Metformin inhibits the reaction [Streptozocin results in increased expression of NTRK2 mRNA] (PMID 35414346)
- morin inhibits the reaction [Streptozocin results in increased expression of NTRK2 mRNA] (PMID 35414346)
- Trientine inhibits the reaction [Streptozocin results in decreased expression of OAT protein] (PMID 19634143)
- dapagliflozin inhibits the reaction [[Streptozocin co-treated with Fructose] results in increased expression of and results in increased secretion of OGA protein] (PMID 30551545)
- Metformin inhibits the reaction [[Streptozocin co-treated with Fructose] results in increased expression of and results in increased secretion of OGA protein] (PMID 30551545)
- [Streptozocin co-treated with Fructose] results in increased expression of and results in increased secretion of OGA protein (PMID 30551545)
- Trientine inhibits the reaction [Streptozocin results in increased expression of OGDH protein] (PMID 19634143)
- [Resveratrol co-treated with Streptozocin] results in increased expression of ORM1 mRNA (PMID 25905778)
- peroxovanadate inhibits the reaction [Streptozocin results in increased activity of PAH protein] (PMID 11055810)
- peroxovanadate inhibits the reaction [Streptozocin results in increased expression of PAH mRNA] (PMID 11055810)
- Anthocyanins inhibits the reaction [Streptozocin results in increased cleavage of PARP1 protein] (PMID 28856781)
- Curcumin inhibits the reaction [Streptozocin results in increased cleavage of PARP1 protein] (PMID 25541178)
- Trientine inhibits the reaction [Streptozocin results in increased expression of PC protein] (PMID 19634143)
- bis(maltolato)oxovanadium(IV) inhibits the reaction [Streptozocin results in increased expression of PCK1 mRNA] (PMID 12446591)
- cinnamaldehyde inhibits the reaction [Streptozocin results in increased expression of PCK1 mRNA] (PMID 20363216)
- Glyburide inhibits the reaction [Streptozocin results in increased expression of PCK1 mRNA] (PMID 20363216)
- Trientine inhibits the reaction [Streptozocin results in increased expression of PCK1 protein] (PMID 19634143)
- Tribulus extract inhibits the reaction [Streptozocin results in increased expression of PCK2 protein] (PMID 36627075)
- [Streptozocin co-treated with Tobacco Smoke Pollution] results in increased expression of PCNA protein (PMID 30421503)
- [Resveratrol co-treated with Streptozocin] results in increased expression of PCSK1 mRNA (PMID 25905778)
- Resveratrol inhibits the reaction [Streptozocin results in increased expression of PDE5A protein] (PMID 26006044)
- [Sildenafil Citrate co-treated with Resveratrol] inhibits the reaction [Streptozocin results in increased expression of PDE5A protein] (PMID 26006044)
- [Resveratrol co-treated with Streptozocin] results in decreased expression of PDXP mRNA (PMID 25905778)
- Lithium Carbonate inhibits the reaction [Streptozocin results in decreased activity of PFKFB2 protein] (PMID 10700396)
- Resveratrol inhibits the reaction [Streptozocin results in decreased expression of PIK3CB mRNA] (PMID 26071184)
- Phycocyanin inhibits the reaction [Streptozocin results in decreased expression of PIK3R1 mRNA] (PMID 32805344)
- Rivastigmine inhibits the reaction [Streptozocin results in decreased expression of PIK3R1 mRNA] (PMID 32805344)
- Wortmannin inhibits the reaction [Phycocyanin inhibits the reaction [Streptozocin results in decreased expression of PIK3R1 mRNA]] (PMID 32805344)
- [Streptozocin co-treated with Dietary Fats] results in decreased expression of PITPNC1 mRNA (PMID 20665664)
- cinnamaldehyde inhibits the reaction [Streptozocin results in decreased expression of PKLR mRNA] (PMID 20363216)
- Glyburide inhibits the reaction [Streptozocin results in decreased expression of PKLR mRNA] (PMID 20363216)
- [Resveratrol co-treated with Streptozocin] results in increased expression of PLAAT3 mRNA (PMID 25905778)
- benazepril inhibits the reaction [Streptozocin results in increased expression of PLAU mRNA] (PMID 15322501)
- [Resveratrol co-treated with Streptozocin] results in increased expression of PLAU mRNA (PMID 25905778)
- benazepril inhibits the reaction [Streptozocin results in increased expression of PLAUR mRNA] (PMID 15322501)
- acetovanillone inhibits the reaction [Streptozocin results in increased expression of PLCB1 protein] (PMID 20691780)
- acetovanillone inhibits the reaction [Streptozocin results in increased expression of PLCB2 protein] (PMID 20691780)
- [Resveratrol co-treated with Streptozocin] results in decreased expression of PLIN2 mRNA (PMID 25905778)
- Triterpenes inhibits the reaction [Streptozocin results in decreased expression of PLN mRNA] (PMID 19000375)
- Triterpenes inhibits the reaction [Streptozocin results in decreased expression of PLN protein] (PMID 19000375)
- [Resveratrol co-treated with Streptozocin] results in increased expression of PLSCR1 mRNA (PMID 25905778)
- Progesterone inhibits the reaction [Streptozocin results in decreased expression of PMP22 mRNA] (PMID 17187935)
- Chlorpyrifos inhibits the reaction [Streptozocin results in decreased expression of PON1 protein] (PMID 31400774)
- Chlorpyrifos promotes the reaction [Streptozocin results in decreased expression of PON1 mRNA] (PMID 31400774)
- [Propolis co-treated with Chlorpyrifos co-treated with Streptozocin] results in decreased expression of PON1 mRNA (PMID 31400774)
- [Propolis co-treated with Chlorpyrifos co-treated with Streptozocin] results in decreased expression of PON1 protein (PMID 31400774)
- [Propolis co-treated with Streptozocin] results in decreased expression of PON1 protein (PMID 31400774)
- Propolis inhibits the reaction [[Streptozocin co-treated with Chlorpyrifos] results in decreased expression of PON1 mRNA] (PMID 31400774)
- Propolis inhibits the reaction [[Streptozocin co-treated with Chlorpyrifos] results in decreased expression of PON1 protein] (PMID 31400774)
- Propolis inhibits the reaction [Streptozocin results in decreased expression of PON1 mRNA] (PMID 31400774)
- Propolis inhibits the reaction [Streptozocin results in decreased expression of PON1 protein] (PMID 31400774)
- [Streptozocin co-treated with Chlorpyrifos] inhibits the reaction [Propolis results in increased expression of PON1 mRNA] (PMID 31400774)
- [Streptozocin co-treated with Chlorpyrifos] inhibits the reaction [Propolis results in increased expression of PON1 protein] (PMID 31400774)
- [Streptozocin co-treated with Chlorpyrifos] results in decreased expression of PON1 mRNA (PMID 31400774)
- [Streptozocin co-treated with Chlorpyrifos] results in decreased expression of PON1 protein (PMID 31400774)
- Streptozocin inhibits the reaction [Chlorpyrifos results in decreased expression of PON1 protein] (PMID 31400774)
- Streptozocin inhibits the reaction [Propolis results in increased expression of PON1 mRNA] (PMID 31400774)
- Streptozocin inhibits the reaction [Propolis results in increased expression of PON1 protein] (PMID 31400774)
- Streptozocin promotes the reaction [Chlorpyrifos results in decreased expression of PON1 mRNA] (PMID 31400774)
- [bisphenol A co-treated with Streptozocin] results in decreased expression of POU5F1 protein (PMID 35187753)
- Allopurinol inhibits the reaction [Streptozocin results in decreased expression of PPARA mRNA] (PMID 23647015)
- Allopurinol inhibits the reaction [Streptozocin results in decreased expression of PPARA protein] (PMID 23647015)
- Berberine inhibits the reaction [[Streptozocin co-treated with Dietary Fats co-treated with Dietary Carbohydrates] results in increased expression of PPARA protein] (PMID 18338635)
- Bezafibrate inhibits the reaction [Streptozocin results in decreased expression of PPARA mRNA] (PMID 12967931)
- [Dietary Fats co-treated with Streptozocin] results in decreased expression of PPARA mRNA (PMID 29614383)
- [Dietary Fats co-treated with Streptozocin] results in decreased expression of PPARA protein (PMID 29614383)
- Fenofibrate inhibits the reaction [[Streptozocin co-treated with Dietary Fats co-treated with Dietary Carbohydrates] results in increased expression of PPARA protein] (PMID 18338635)
- idebenone inhibits the reaction [Streptozocin results in increased expression of PPARA protein] (PMID 28648635)
- myricetin inhibits the reaction [[Streptozocin co-treated with Cadmium] results in increased expression of PPARA protein] (PMID 25240712)
- Plant Extracts inhibits the reaction [[Dietary Fats co-treated with Streptozocin] results in decreased expression of PPARA mRNA] (PMID 29614383)
- Plant Extracts inhibits the reaction [[Dietary Fats co-treated with Streptozocin] results in decreased expression of PPARA protein] (PMID 29614383)
- Quercetin inhibits the reaction [Streptozocin results in decreased expression of PPARA mRNA] (PMID 23647015)
- Quercetin inhibits the reaction [Streptozocin results in decreased expression of PPARA protein] (PMID 23647015)
- [Streptozocin co-treated with Cadmium] results in decreased expression of PPARA protein (PMID 25240712)
- [[Streptozocin co-treated with Carbamazepine] affects the susceptibility to Dietary Fats] which results in decreased expression of PPARA mRNA (PMID 35786680)
- [Streptozocin co-treated with Dietary Fats co-treated with Dietary Carbohydrates] results in increased expression of PPARA protein (PMID 18338635)
- Berberine inhibits the reaction [[Streptozocin co-treated with Dietary Fats co-treated with Dietary Carbohydrates] results in increased expression of PPARD protein] (PMID 18338635)
- Fenofibrate inhibits the reaction [[Streptozocin co-treated with Dietary Fats co-treated with Dietary Carbohydrates] results in increased expression of PPARD protein] (PMID 18338635)
- Olive Oil inhibits the reaction [Streptozocin results in decreased expression of PPARD mRNA] (PMID 25246140)
- [Streptozocin co-treated with Dietary Fats co-treated with Dietary Carbohydrates] results in increased expression of PPARD protein (PMID 18338635)
- 2-chloro-5-nitrobenzanilide promotes the reaction [[Streptozocin co-treated with Isoproterenol] affects the expression of PPARG protein] (PMID 24954035)
- allyl isothiocyanate inhibits the reaction [[Streptozocin co-treated with Dietary Fats] results in decreased expression of PPARG protein] (PMID 30927557)
- Berberine inhibits the reaction [[Streptozocin co-treated with Dietary Fats co-treated with Dietary Carbohydrates] results in decreased expression of PPARG protein] (PMID 18338635)
- Bezafibrate inhibits the reaction [Streptozocin results in decreased expression of PPARG mRNA] (PMID 12967931)
- bisphenol A diglycidyl ether inhibits the reaction [Calcitriol inhibits the reaction [Streptozocin results in decreased expression of PPARG mRNA]] (PMID 29953732)
- bisphenol A diglycidyl ether inhibits the reaction [Calcitriol inhibits the reaction [Streptozocin results in decreased expression of PPARG protein]] (PMID 29953732)
- Calcitriol inhibits the reaction [Streptozocin results in decreased expression of PPARG mRNA] (PMID 29953732)
- Calcitriol inhibits the reaction [Streptozocin results in decreased expression of PPARG protein] (PMID 29953732)
- chebulagic acid inhibits the reaction [[Streptozocin co-treated with Dietary Fats] results in decreased expression of PPARG protein] (PMID 34470562)
- esculetin inhibits the reaction [Streptozocin results in decreased expression of PPARG protein] (PMID 21450970)
- esculetin inhibits the reaction [Streptozocin results in increased expression of PPARG protein] (PMID 21450970)
- eupafolin inhibits the reaction [[Streptozocin co-treated with Niacinamide] results in decreased expression of PPARG protein] (PMID 37566541)
- Ficusin inhibits the reaction [[Streptozocin co-treated with Dietary Fats] results in decreased expression of PPARG mRNA] (PMID 27350165)
- Glyburide inhibits the reaction [Streptozocin results in decreased expression of PPARG mRNA] (PMID 29223569)
- Glyburide inhibits the reaction [Streptozocin results in decreased expression of PPARG protein] (PMID 29223569)
- Hesperidin inhibits the reaction [2-chloro-5-nitrobenzanilide promotes the reaction [[Streptozocin co-treated with Isoproterenol] affects the expression of PPARG protein]] (PMID 24954035)
- Hesperidin inhibits the reaction [[Streptozocin co-treated with Isoproterenol] affects the expression of PPARG protein] (PMID 24954035)
- mangiferin inhibits the reaction [Streptozocin results in decreased expression of PPARG mRNA] (PMID 29223569)
- mangiferin inhibits the reaction [Streptozocin results in decreased expression of PPARG protein] (PMID 29223569, 37044004)
- naringenin inhibits the reaction [Streptozocin results in decreased expression of PPARG mRNA] (PMID 29223569)
- naringenin inhibits the reaction [Streptozocin results in decreased expression of PPARG protein] (PMID 29223569)
- Olive Oil inhibits the reaction [Streptozocin results in decreased expression of PPARG mRNA] (PMID 25246140)
- Pioglitazone inhibits the reaction [[Streptozocin co-treated with Dietary Fats] results in decreased expression of PPARG mRNA] (PMID 27350165)
- Pioglitazone inhibits the reaction [Streptozocin results in decreased expression of PPARG protein] (PMID 37044004)
- Quercetin inhibits the reaction [[Streptozocin co-treated with Niacinamide] results in decreased expression of PPARG protein] (PMID 37566541)
- Rosiglitazone inhibits the reaction [[Streptozocin co-treated with Dietary Fats co-treated with Dietary Carbohydrates] results in decreased expression of PPARG protein] (PMID 18338635)
- Rosiglitazone inhibits the reaction [Streptozocin results in decreased expression of PPARG] (PMID 24136780)
- [Streptozocin co-treated with Dietary Fats co-treated with Dietary Carbohydrates] results in decreased expression of PPARG protein (PMID 18338635)
- [Streptozocin co-treated with Dietary Fats] results in decreased expression of PPARG mRNA (PMID 27350165)
- [Streptozocin co-treated with Dietary Fats] results in decreased expression of PPARG protein (PMID 30927557, 34470562)
- [Streptozocin co-treated with Isoproterenol] affects the expression of PPARG protein (PMID 24954035)
- [Streptozocin co-treated with Niacinamide] results in decreased expression of PPARG protein (PMID 37566541)
- ferulic acid inhibits the reaction [Streptozocin results in decreased expression of PPARGC1A protein] (PMID 31029786)
- Olive Oil inhibits the reaction [Streptozocin results in decreased expression of PPARGC1A mRNA] (PMID 25246140)
- STUB1 inhibits the reaction [Streptozocin results in decreased expression of PPARGC1A protein] (PMID 35442559)
- Phosphocreatine inhibits the reaction [Streptozocin results in increased expression of PPID protein] (PMID 34455488)
- Angiotensin-Converting Enzyme Inhibitors inhibits the reaction [Streptozocin results in increased expression of PPP1R12A protein modified form] (PMID 22429817)
- fasudil inhibits the reaction [Streptozocin results in increased expression of PPP1R12A protein modified form] (PMID 22429817)
- [Streptozocin co-treated with Dietary Fats] results in increased phosphorylation of PPP1R12A protein (PMID 20665664)
- Streptozocin results in decreased expression of and results in decreased phosphorylation of PRKAA1 protein (PMID 35442559)
- STUB1 inhibits the reaction [Streptozocin results in decreased expression of and results in decreased phosphorylation of PRKAA1 protein] (PMID 35442559)
- Ethanol inhibits the reaction [Streptozocin results in increased expression of PRKCA protein] (PMID 12198386)
- procyanidin B2 inhibits the reaction [Streptozocin results in increased expression of PRKCA protein] (PMID 25199697)
- Streptozocin results in increased expression of and results in increased activity of PRKCB protein (PMID 16478977)
- tempol inhibits the reaction [Streptozocin results in increased expression of and results in increased activity of PRKCB protein] (PMID 16478977)
- arjunolic acid inhibits the reaction [Streptozocin results in increased expression of PRKCD protein] (PMID 19682444)
- Ethanol inhibits the reaction [Streptozocin results in increased expression of PRKCD protein] (PMID 12198386)
- Streptozocin results in increased expression of and results in increased activity of PRKCD protein (PMID 16478977)
- tempol inhibits the reaction [Streptozocin results in increased expression of and results in increased activity of PRKCD protein] (PMID 16478977)
- arjunolic acid inhibits the reaction [Streptozocin results in increased expression of PRKCE protein] (PMID 19682444)
- Ethanol inhibits the reaction [Streptozocin results in increased expression of PRKCE protein] (PMID 12198386)
- [Streptozocin co-treated with Dietary Fats] results in increased expression of PRKCE mRNA (PMID 20665664)
- [Streptozocin co-treated with Dietary Fats] results in increased expression of PRKCE protein (PMID 20665664)
- Phycocyanin inhibits the reaction [Streptozocin results in increased expression of PTEN mRNA] (PMID 32805344)
- Rivastigmine inhibits the reaction [Streptozocin results in increased expression of PTEN mRNA] (PMID 32805344)
- Wortmannin inhibits the reaction [Phycocyanin inhibits the reaction [Streptozocin results in increased expression of PTEN mRNA]] (PMID 32805344)
- acetovanillone inhibits the reaction [Streptozocin results in increased expression of PTGS1 protein] (PMID 18414395)
- [Resveratrol co-treated with Streptozocin] results in increased expression of PTGS1 mRNA (PMID 25905778)
- [1-((4-methylsulfonyl)phenyl)-3-trifluoromethyl-5-(4-fluorophenyl)pyrazole binds to and results in decreased activity of PTGS2 protein] which results in decreased susceptibility to Streptozocin (PMID 17112505)
- acetovanillone inhibits the reaction [Streptozocin results in increased expression of PTGS2 protein] (PMID 18414395)
- Aspirin inhibits the reaction [Streptozocin results in increased expression of PTGS2 protein] (PMID 20223228)
- bisacurone inhibits the reaction [[Dietary Sugars co-treated with Dietary Fats co-treated with Streptozocin] results in increased expression of PTGS2 mRNA] (PMID 36510688)
- [Dietary Sugars co-treated with Dietary Fats co-treated with Streptozocin] results in increased expression of PTGS2 mRNA (PMID 36510688)
- Glyburide inhibits the reaction [[Dietary Sugars co-treated with Dietary Fats co-treated with Streptozocin] results in increased expression of PTGS2 mRNA] (PMID 36510688)
- Glyburide inhibits the reaction [Streptozocin results in increased expression of PTGS2 mRNA] (PMID 30817903)
- isoquercitrin inhibits the reaction [Streptozocin results in increased expression of PTGS2 mRNA] (PMID 30817903)
- Kangen-karyu inhibits the reaction [Streptozocin results in increased expression of PTGS2 protein] (PMID 19397970)
- [N-(2-cyclohexyloxy-4-nitrophenyl)methanesulfonamide binds to and results in decreased activity of PTGS2 protein] which results in decreased susceptibility to Streptozocin (PMID 17112505)
- Resveratrol inhibits the reaction [Streptozocin results in increased expression of PTGS2 mRNA] (PMID 25191525)
- Rosiglitazone inhibits the reaction [Streptozocin results in increased expression of PTGS2 mRNA] (PMID 21791967)
- Rosiglitazone inhibits the reaction [Streptozocin results in increased expression of PTGS2 protein] (PMID 21791967)
